Pathway figure: Model of differential activation of signaling pathways by growth hormone receptor (GHR) subtypes
Paper: ERK, Akt, and STAT5 are Differentially Activated by the Two Growth Hormone Receptor Subtypes of a Teleost Fish (Oncorhynchus Mykiss). Jeffrey D. Kittilson, et al. Front Endocrinol (Lausanne). 2011;2:30. PMC3355939, F4
Automatic matches of the figure's words to Homo sapiens gene names (unchecked): MAPK1, AKT1, AKT2, STAT5B, JAK2, MAPK3, AKT3, STAT5A

Caption: Model of differential activation of signaling pathways by growth hormone receptor (GHR) subtypes. JAK2 activation is essential for propagation of signaling from both GHR1 and GHR2 to the ERK, PI3K/Akt, and STAT5 pathways (details of pathway elements are omitted for simplicity). Cross-talk occurs between the ERK and PI3K/Akt pathways, possibly through Akt activation of c-Raf in the ERK pathway.
